# saccharopine dehydrogenase (NAD+, L-lysine forming)
KEGG ortholog K00290
Symbol: LYS1
EC: 1.5.1.7

Reactions catalysed
N6-(L-1,3-Dicarboxypropyl)-L-lysine + NAD+ + H2O <=> L-Lysine + 2-Oxoglutarate + NADH + H+ (R00715)

Pathways
Lysine biosynthesis (map00300)
Lysine degradation (map00310)
Metabolic pathways (map01100)
Biosynthesis of secondary metabolites (map01110)
Biosynthesis of amino acids (map01230)

Modules
Lysine biosynthesis, AAA pathway, 2-oxoglutarate => 2-aminoadipate => lysine (M00030)

Functional classification
Enzymes > 1. Oxidoreductases > 1.5  Acting on the CH-NH group of donors > 1.5.1  With NAD+ or NADP+ as acceptor > 1.5.1.7  saccharopine dehydrogenase (NAD+, L-lysine-forming)

Genes in model organisms
Saccharomyces cerevisiae (budding yeast): LYS1
Schizosaccharomyces pombe (fission yeast): lys3

Cross-references
GO: 0004754

References
Saunders PP and Broquist HP. Saccharopine, an intermediate of the aminoadipic acid pathway of lysine biosynthesis. IV. Saccharopine dehydrogenase. J Biol Chem 241:3435-40 (1966) PMID:4287986
